Text mining of the figure suggests these Homo sapiens genes: AK1, MAPK3, PDK1, MTOR, RPS6, CST3, LIFR, IRF2, IRF1
Text mining of the figure suggests these Mus musculus genes: Ak1, ras, Mapk3, Pdk1, Mtor, Rps6, Cst3, Lifr, Irf2, Irf1

Caption: A proposed model of IFNT signal transduction cascades that is independent of STAT1 in the ovine uterine LE and sGE. IFNT-activated JAK1/TYK2 may regulate phosphorylation of PI3K, resulting in downstream activation of PDK1 and AKT. The activated AKT translocates to the nucleus and phosphorylates a variety of target proteins such as CBP/p300 or NF-κB. Also, IFNT may activate MAPKKK or Raf which is activated by activated Ras. Activated MAPKKK and/or Raf subsequently regulate activation of downstream effectors including MAPKK, p38 MAPK, or MEK and ERK, respectively. In addition, the mTOR-p70S6K pathway activated by PI3K or AKT, may be involved in mRNA translation of ISGs by phosphorylated RPS6 and translational respressor 4EBP1. Legend: IFNT = Interferon tau; IFNAR = Type I IFN receptor; JAK1 = Janus kinase 1; TYK2 = Tyrosine kinase 2; GAF = Gamma interferon activation factor; GAS = Gamma interferon activation sequence; IRF = Interferon regulatory factor; ISG = Interferon tau-stimulated gene; LGALS15 = Galectin 15; WNT7A = Wingless-type MMTV integration site family, member 7A; CTSL = Cathepsin L; CST3 = Cystatin C; PI3K = Phosphatidylinositol 3-kinase; PDK1 = Phosphoinositide-dependent protein kinase 1; AKT = Proto oncogenic protein kinase Akt; CREB = cAMP-response element binding protein; Mtor = Mechanistic target of rapamycin; 4EBP1 = EIF4-E-binding protein 1; E1F4E = Eukaryotic translation-initiation factor 4 E; p70S = p70 ribosomal protein S6 kinase; RPS6 = Ribosomal protein S6; MAPK3 = Mitogen-activated protein kinase (MAPK) kinase kinase; MAPK2 = MAPK kinase; ERK = Extracellular signal-regulated kinase; LE = Luminal epithelium ; Sge = Superficial glandular epithelium (Adapted from )).
Paper: Roles of Conceptus Secretory Proteins in Establishment and Maintenance of Pregnancy in Ruminants. Fuller W. Bazer, et al. Asian-Australas J Anim Sci. 2012 Jan;25(1):1-16. PMC4092924, F3
Pathway figure: Proposed model of IFNT signal transduction cascades that is independent of STAT1 in the ovine uterine LE and sGE
